Caption: Histidine biosynthetic pathway in robust corals. The biochemical pathway by which histidine is synthesised from phosphoribosyl pyrophosphate is the same in plants, fungi, and bacteria, but some steps are brought about by unrelated proteins in different organisms. In robust corals, a fungal-like complement of enzymes is involved, the proteins responsible being (a) ATP phosphoribosyltransferase, (b) histidine biosynthesis trifunctional protein, (c) 5′ProFAR isomerase, (d) IGP synthase, (e) imidazoleglycerol-phosphate dehydratase, (f) histidinol-phosphate aminotransferase, and (g) histidinol-phosphate phosphatase. Abbreviations used: PRPP, phosphoribosyl pyrophosphate; ATP; adenosine triphosphate; PPi, pyrophosphate; PR-ATP, phosphoribosyl-ATP; PR-AMP, phosphoribosyl-AMP; 5′ProFAR, 1-(5-phosphoribosyl)-5-[(5-phosphoribosylamino) methylideneamino] imidazole-4 carboxamide; PRFAR, 5-[(5-phospho-1-deoxyribulos-1-ylamino)methylideneamino]-1-(5-phosphoribosyl) imidazole-4-carboxamide; IGP, imidazole-glycerol phosphate; AICAR, 1-(5′-phosphoribosyl)-5-amino-4-imidazolecarboxamide; IAP, imidazole-acetol phosphate; Hol-P, L-histidinol phosphate; Pi, phosphate; NAD+, oxidised nicotinamide adenine dinucleotide; NADH, reduced nicotinamide adenine dinucleotide
Paper: Comparative genomics reveals the distinct evolutionary trajectories of the robust and complex coral lineages. Hua Ying, et al. Genome Biol. 2018;19:175. PMC6214176, F5
Pathway figure: Histidine biosynthetic pathway in robust corals
